Regulated entity: Muscle-type nicotinic acetylcholine receptor complex, alpha1-beta1-delta-epsilon
Type: complex
Organism: Homo sapiens
Identifier: SIGNOR-C600
Members: CHRNB1, CHRNE, CHRNA1, CHRND

Curated causal relations that act on it:
- acetylcholine (small molecule) up-regulates the activity of Muscle-type nicotinic acetylcholine receptor complex, alpha1-beta1-delta-epsilon (complex) by chemical activation.
  Evidence (PMID 15701510; Homo sapiens, muscle): The nicotinic ACh receptor is a member of the pentameric "Cys-loop" superfamily of transmitter-gated ion channels, which includes neuronal ACh receptors, GABAA receptors, 5-HT3 receptors and glycine receptors.1, 2, 3, 4, 5 The channel is found in high concentrations at the nerve–muscle synapse, where it mediates fast chemical transmission of electrical signals in response to ACh released from the nerve terminal into the synaptic cleft. It is a large (290 kDa) glyco-protein, assembled from a ring of homologous subunits (α, γ, α, β, δ) and divided into three domains
- nicotine (small molecule) up-regulates the activity of Muscle-type nicotinic acetylcholine receptor complex, alpha1-beta1-delta-epsilon (complex) by chemical activation.
  Evidence (PMID 15701510; Homo sapiens, muscle): The nicotinic ACh receptor is a member of the pentameric "Cys-loop" superfamily of transmitter-gated ion channels, which includes neuronal ACh receptors, GABAA receptors, 5-HT3 receptors and glycine receptors.1, 2, 3, 4, 5 The channel is found in high concentrations at the nerve–muscle synapse, where it mediates fast chemical transmission of electrical signals in response to ACh released from the nerve terminal into the synaptic cleft. It is a large (290 kDa) glyco-protein, assembled from a ring of homologous subunits (α, γ, α, β, δ) and divided into three domains
- CHRNA1 (Acetylcholine receptor subunit alpha) is a component of Muscle-type nicotinic acetylcholine receptor complex, alpha1-beta1-delta-epsilon (complex).
  Evidence (PMID 15701510; Homo sapiens, muscle): The nicotinic ACh receptor is a member of the pentameric "Cys-loop" superfamily of transmitter-gated ion channels, which includes neuronal ACh receptors, GABAA receptors, 5-HT3 receptors and glycine receptors.1, 2, 3, 4, 5 The channel is found in high concentrations at the nerve–muscle synapse, where it mediates fast chemical transmission of electrical signals in response to ACh released from the nerve terminal into the synaptic cleft. It is a large (290 kDa) glyco-protein, assembled from a ring of homologous subunits (α, γ, α, β, δ) and divided into three domains
- CHRNB1 (Acetylcholine receptor subunit beta) is a component of Muscle-type nicotinic acetylcholine receptor complex, alpha1-beta1-delta-epsilon (complex).
  Evidence (PMID 15701510; Homo sapiens, muscle): The nicotinic ACh receptor is a member of the pentameric "Cys-loop" superfamily of transmitter-gated ion channels, which includes neuronal ACh receptors, GABAA receptors, 5-HT3 receptors and glycine receptors.1, 2, 3, 4, 5 The channel is found in high concentrations at the nerve–muscle synapse, where it mediates fast chemical transmission of electrical signals in response to ACh released from the nerve terminal into the synaptic cleft. It is a large (290 kDa) glyco-protein, assembled from a ring of homologous subunits (α, γ, α, β, δ) and divided into three domains
- CHRND (Acetylcholine receptor subunit delta) is a component of Muscle-type nicotinic acetylcholine receptor complex, alpha1-beta1-delta-epsilon (complex).
  Evidence (PMID 15701510; Homo sapiens, muscle): The nicotinic ACh receptor is a member of the pentameric "Cys-loop" superfamily of transmitter-gated ion channels, which includes neuronal ACh receptors, GABAA receptors, 5-HT3 receptors and glycine receptors.1, 2, 3, 4, 5 The channel is found in high concentrations at the nerve–muscle synapse, where it mediates fast chemical transmission of electrical signals in response to ACh released from the nerve terminal into the synaptic cleft. It is a large (290 kDa) glyco-protein, assembled from a ring of homologous subunits (α, γ, α, β, δ) and divided into three domains
- CHRNE (Acetylcholine receptor subunit epsilon) is a component of Muscle-type nicotinic acetylcholine receptor complex, alpha1-beta1-delta-epsilon (complex).
  Evidence (PMID 15701510; Homo sapiens, muscle): The nicotinic ACh receptor is a member of the pentameric "Cys-loop" superfamily of transmitter-gated ion channels, which includes neuronal ACh receptors, GABAA receptors, 5-HT3 receptors and glycine receptors.1, 2, 3, 4, 5 The channel is found in high concentrations at the nerve–muscle synapse, where it mediates fast chemical transmission of electrical signals in response to ACh released from the nerve terminal into the synaptic cleft. It is a large (290 kDa) glyco-protein, assembled from a ring of homologous subunits (α, γ, α, β, δ) and divided into three domains